decumbenone a, calbistrin A, calbistrin C, decumbenone B and 2 more biosynthetic gene cluster from Aspergillus stellatus (MIBiG BGC0002168)

Organism: Aspergillus stellatus (NCBI taxon 1549217)
Biosynthetic class: PKS
Locus: MW315913.1
Annotation: completeness unknown, quality questionable.

Compounds
decumbenone a: SMILES C[C@H]1C[C@@H]([C@H]2C(=C1)C=C[C@@]([C@]2(C)C(=O)CCO)(C)O)O; database ids chemspider:552322, pubchem:636563
calbistrin A: SMILES CC(/C=C/C=C(\C)[C@H](O)[C@H](C)C(=O)O[C@H]1C[C@H](C)C=C2C=C[C@@]3(C)O[C@@H](O)CC(=O)[C@]3(C)[C@H]21)=C\C=C\C(=O)O; bioactivity: antifungal at 0.78 mg/mL; database ids npatlas:NPA032785, pubchem:6438423
calbistrin C: SMILES C[C@@H]1C[C@@H]([C@H]2C(=C1)C=C[C@@]([C@]2(C)C(=O)CCO)(C)O)OC(=O)C(C)C(/C(=C/C=C/C(=C/C=C/C(=O)O)/C)/C)O; database ids pubchem:6474046
decumbenone B: SMILES C[C@@H]1C[C@@H]2C=C[C@@]([C@]([C@H]2[C@H](C1)O)(C)C(=O)CCO)(C)O; database ids pubchem:11000505
decumbenone c: SMILES C[C@H]1C[C@@H]([C@@H]2[C@@]([C@](C=C[C@]2(C1)O)(C)O)(C)C(=O)CCO)O; bioactivity: cytotoxic at 0.9 micromolar; database ids pubchem:71528821
dioic acid moiety: SMILES OC(/C=C/C=C(\C=C\C=C([C@@H](O)[C@H](C(O)=O)C)/C)C)=O

Genes, in cluster order
calC_ (QQW45465.1; 437 aa, + strand): transcription factor CalC'
calB_ (QQW45466.1; 586 aa, + strand): major facilitator superfamily transporter CalB'. predicted role: transport
calA_ (QQW45467.1; 2900 aa, + strand): polyketide synthase CalA'. predicted role: biosynthetic; domain order PKS_KS(Iterative-KS) - PKS_AT - PKS_DH - cMT - PKS_KR - PKS_PP - TD
calD_ (QQW45468.1; 493 aa, - strand): acyltransferase CalD'
calE_ (QQW45470.1; 522 aa, + strand): cytochrome P450 monooxygenase CalE'. predicted role: biosynthetic, additional; domains p450
calF_ (QQW45469.1; 577 aa, - strand): FAD-linked oxidoreductase CalF'. predicted role: biosynthetic, additional
calG_ (QQW45471.1; 1072 aa, + strand): bifunctional cytochrome P450/NADPH-P450 reductase CalG'. predicted role: biosynthetic, additional; domains p450
calH_ (QQW45472.1; 366 aa, + strand): trans-acting methyltransferase CalH'. domain order cMT
calI_ (QQW45473.1; 342 aa, - strand): short-chain dehydrogenase/reductase CalI'. predicted role: biosynthetic, additional; domain order PKS_KR
calJ_ (QQW45474.1; 400 aa, + strand): esterase CalJ'. predicted role: biosynthetic, additional
calK_ (QQW45475.1; 362 aa, - strand): trans-acting enoylreductase CalK'. predicted role: biosynthetic, additional; domain order PKS_ER
calL_ (QQW45477.1; 529 aa, + strand): cytochrome P450 monooxygenase CalL'. predicted role: biosynthetic, additional; domains p450
calM_ (QQW45476.1; 303 aa, - strand): short-chain dehydrogenase/reductase CalM'. predicted role: biosynthetic, additional; domain order PKS_KR

References: PMID 30598828, PMID 33480463, doi:10.1186/s40694-018-0063-4, doi:10.1002/anie.202016525, doi:10.7164/antibiotics.46.34, doi:10.1007/s12272-012-1007-9